MNXR146985: S-adenosyl-L-methionine:tRNA adenine N6-methyltransferase

Reaction: S-adenosyl-L-homocysteine (MNXM1102167) + H(+) (MNXM1) + tRNA containing N6-methyladenine (MNXM22243) = S-adenosyl-L-methionine (MNXM1363767) + tRNA adenine (MNXM740275)
Mass and charge balanced.
Compounds:
- S-adenosyl-L-homocysteine (MNXM1102167; chebi:57856), C14H20N6O5S, charge 0, SMILES NC1=NC=NC2=C1N=CN2[C@@H]1O[C@H](CSCC[C@H]([NH3+])C(=O)[O-])[C@@H](O)[C@H]1O
- H(+) (MNXM1; mnx:PROTON), H, charge 1, SMILES [H+]
- tRNA containing N6-methyladenine (MNXM22243; keggC:C04159), C21H32N5O19P3*2, charge 0, SMILES [*][C@@H]1O[C@H](COP(=O)(O)O[C@H]2[C@@H](O)[C@H](N3C=NC4=C(NC)N=CN=C43)O[C@@H]2COP(=O)(O)O[C@H]2[C@@H](O)[C@H]([*])O[C@@H]2COP(=O)(O)O)[C@@H](O)[C@H]1O
- S-adenosyl-L-methionine (MNXM1363767; chebi:59789), C15H23N6O5S, charge 1, SMILES C[S+](CC[C@H]([NH3+])C(=O)[O-])C[C@H]1O[C@@H](N2C=NC3=C2N=CN=C3N)[C@H](O)[C@@H]1O
- tRNA adenine (MNXM740275; keggC:C17324), C20H30N5O19P3*2, charge 0, SMILES [*][C@@H]1O[C@H](COP(=O)(O)O[C@H]2[C@@H](O)[C@H](N3C=NC4=C(N)N=CN=C43)O[C@@H]2COP(=O)(O)O[C@H]2[C@@H](O)[C@H]([*])O[C@@H]2COP(=O)(O)O)[C@@H](O)[C@H]1O
EC numbers: 2.1.1.55 (tRNA (adenine-N(6)-)-methyltransferase)

The same reaction in each source database:
- KEGG R00599 (S-adenosyl-L-methionine:tRNA adenine N6-methyltransferase; S-adenosyl-L-methionine:tRNA (adenine-N6-)-methyltransferase): S-Adenosyl-L-methionine + tRNA adenine <=> S-Adenosyl-L-homocysteine + C04159
